Text mining of the figure suggests these Homo sapiens genes: CD40LG, CD48, KLRK1, ITK, CCR7, CD5, KLRB1, DEFA4, LAT, GATA3, BPI, IL7R, CD3D, CD8B, ORM1, HP, GPX7, GPR18, LTB, PIGP, PLD4, IL27RA, RNF157, LDHB, P2RY8, RHOH, APBB1, FLT3LG, CD96, KLRG1, PIGY, BCL2, PLEKHB1, CYFIP2, UBASH3A, CYCS, TCF7, MYC, FBXL12, BCL11B, HPR, SLC25A37, NDRG2, RORA, KLHL32, COPS8, SATB1, TOMM20, FXN, MLLT3, TCF20, PEX26, CNOT7, GMDS, EXOSC2, TIMM44, RUVBL1, TIMM9, GTF2F1, TBP, SNRPN, USP39, TAF9, DPH5, THOC7, PINX1, CNOT10, RPA2, RPS4X, SYNCRIP, ATP10A, BUB3, CD7, NUP88, CD22, MRPL1, MPO, RPS23, ZAP70, RPP38, LCK, LY9, CD3G, RIOK1, RPS27A, CD6, LEF1, BIN1
Text mining of the figure suggests these Mus musculus genes: Cd40lg, Cd48, Klrk1, Itk, Ccr7, Cd5, Klrb1, Defa4, Lat, Gata3, Bpi, Il7r, Cd3d, Orm1, Hp, Gpx7, Gpr18, Ltb, Pigp, Pld4, Il27ra, Rnf157, Ldhb, Rhoh, Apbb1, Cd96, Klrg1, Bcl2, Plekhb1, Cyfip2, Ubash3a, Cycs, Tcf7, Myc, Fbxl12, Bcl11b, Slc25a37, Ndrg2, Rora, Klhl32, Cops8, Satb1, Tomm20, Fxn, Mllt3, Tcf20, Pex26, Cnot7, Gmds, Exosc2, Timm44, Ruvbl1, Timm9, Gtf2f1, Tbp, Snrpn, Usp39, Taf9, Dph5, Thoc7, Pinx1, Cnot10, Rpa2, Rps4x, Syncrip, Atp10a, Bub3, Cd7, Nup88, Cd22, Mrpl1, Mpo, Rps23, Zap70, Rpp38, Lck, Ly9, Cd3g, Riok1, Rps27a, Cd6, Lef1, Bin1

Caption: (A) Protein–protein interaction network construction and module analysis. (B) Kyoto Encyclopedia of Genes and Genomes pathway analysis of the 4 modules.
Paper: Bioinformatics analyses of the pathogenesis and new biomarkers of chronic obstructive pulmonary disease. Jihua Zhang, et al. Medicine (Baltimore). 2021 Nov 19;100(46):e27737. PMC8601278, F3
Pathway figure: Bioinformatics analyses of the pathogenesis and new biomarkers of chronic obstructive pulmonary disease
